MNXR117754: sitosterol dehydrogenase

Reaction: NADH + H(+) + 3-oxo-24-ethyl-cholest-5-ene = sitosterol + NAD(+)
Mass and charge balanced.
Compounds:
- NADH (MNXM10; chebi:57945), C21H27N7O14P2, charge -2, SMILES NC(=O)C1=CN([C@@H]2O[C@H](COP(=O)([O-])OP(=O)([O-])OC[C@H]3O[C@@H](N4C=NC5=C4N=CN=C5N)[C@H](O)[C@@H]3O)[C@@H](O)[C@H]2O)C=CC1
- H(+) (MNXM1; mnx:PROTON), H, charge 1, SMILES [H+]
- 3-oxo-24-ethyl-cholest-5-ene (MNXM8121; metacycM:CPD-13793), C29H48O, charge 0, SMILES CC[C@H](CC[C@@H](C)[C@H]1CC[C@H]2[C@@H]3CC=C4CC(=O)CC[C@]4(C)[C@H]3CC[C@]12C)C(C)C
- sitosterol (MNXM1371567; chebi:27693), C29H50O, charge 0, SMILES CC[C@H](CC[C@@H](C)[C@H]1CC[C@H]2[C@@H]3CC=C4C[C@@H](O)CC[C@]4(C)[C@H]3CC[C@]12C)C(C)C
- NAD(+) (MNXM8; chebi:57540), C21H26N7O14P2, charge -1, SMILES NC(=O)C1=CC=C[N+]([C@@H]2O[C@H](COP(=O)([O-])OP(=O)([O-])OC[C@H]3O[C@@H](N4C=NC5=C4N=CN=C5N)[C@H](O)[C@@H]3O)[C@@H](O)[C@H]2O)=C1
EC numbers: 1.1.1.145 (3beta-hydroxy-Delta(5)-steroid dehydrogenase)

The same reaction in each source database:
- MetaCyc RXN-12789: sitosterol + NAD+ <=> 3-oxo-24-ethyl-cholest-5-ene + NADH + H+
- ModelSEED rxn23184 (sitosterol dehydrogenase; RXN-12789.c): NAD + Sitosterol = NADH + H+ + 3-oxo-24-ethyl-cholest-5-ene
